Organism: Staphylococcus aureus subsp. aureus USA300_TCH1516
Source: Abasy Atlas

Targets (6):
- Sauraur_010100014013, chaperone GroEL
- Sauraur_010100009025, chaperone DnaK
- groL (USA300HOU_2024), chaperonin GroEL
- Sauraur_010100014018, chaperone GroES
- groS (USA300HOU_2025), co-chaperonin GroES
- dnaK (USA300HOU_1581), chaperone DnaK

Regulon: hrcA regulon
Regulator gene: USA300HOU_1583
